# CRTAP
Organism: Homo sapiens
Identifier: O75718
Protein name: Cartilage-associated protein

Regulation collected from pathway and interaction resources:
- AR (Androgen receptor) regulates transcription of CRTAP [HTRIdb; PMID 20610535]

Intercellular roles and location: ecm, extracellular, intracellular, secreted